# NhaR regulon

Organism: Shewanella putrefaciens CN-32
Source: RegPrecise 3
Regulator type: Transcription factor
Regulation mode: activator
Size: 8 genes in 2 operons
Method: comparative genomics reconstruction; positions are relative to the first gene's start codon

Regulated operons:
- nhaA-SO1337-nhaR. Site: CCTCGGAATAGCCGAGG at -96 (score 5.6). Genes: nhaA (Sputcn32_1147): Na+/H+ antiporter NhaA; SO1337 (Sputcn32_1148): hypothetical protein; nhaR (Sputcn32_1149): Transcriptional activator of sodium-proton antiporter, LysR family.
- ccoH-ccoI-ccoS-SO2357-fnr. Site: CCTCGAGAGTATCGAGG at -86 (score 5.5). Genes: ccoH (Sputcn32_1955): Cbb3-type cytochrome oxidase assembly protein; ccoI (Sputcn32_1954): Cbb3-type cytochrome oxidase, copper translocating P-ATPase; ccoS (Sputcn32_1953): Cbb3-type cytochrome oxidase assembly protein; SO2357 (Sputcn32_1952): Integral membrane protein; fnr (Sputcn32_1951): Fumarate and nitrate reduction regulatory protein, Crp family.

Biological process: Osmotic stress response
Effector: Potassium ion
Regulator family: LysR
Regulator locus tag: Sputcn32_1149
Regulog: NhaR - Shewanellaceae
